Organism: Homo sapiens
Source: DisGeNet, disease

Members (13):
1. CALCA, CXCL8, GATA1, GSTM2, MTHFR, NTF3, PRDX2, PRDX6, RCAN1, S100B, SLC19A1, SOD1, VIP

Category: Down Syndrome